Colanic acid biosynthesis (SEED subsystem)

Functional roles, each with the reactions it catalyses.

GDP-mannose 4,6-dehydratase (EC 4.2.1.47)
  rxn00642: GDP-mannose => H2O + GDP-4-dehydro-D-rhamnose
GDP-L-fucose synthetase (EC 1.1.1.271)
  rxn03962: NADP + GDP-L-fucose <=> NADPH + H+ + GDP-4-dehydro-D-rhamnose

Class: Cell Wall and Capsule > Capsular and extracellular polysacchrides